Fbxo4 (MGI:MGI:2146220)
Organism: Mus musculus
Type: Gene Ontology causal activity model

Annotated activities:
- Fbxo4 acts causally upstream of or within protein destabilization [mutant phenotype: PMID 21911473]
- Fbxo4 acts causally upstream of or within negative regulation of fibroblast proliferation [mutant phenotype: PMID 21911473]
- Fbxo4 acts causally upstream of or within cellular senescence [mutant phenotype: PMID 21911473]
- Fbxo4 acts causally upstream of or within post-transcriptional regulation of gene expression [mutant phenotype: PMID 21911473]
- Fbxo4 acts causally upstream of or within positive regulation of protein polyubiquitination [mutant phenotype: PMID 21911473]
- Fbxo4 acts causally upstream of or within negative regulation of protein localization to nucleus [mutant phenotype: PMID 21911473]
- Fbxo4 acts causally upstream of or within regulation of DNA damage checkpoint [mutant phenotype: PMID 21911473]
- Fbxo4 acts causally upstream of or within common myeloid progenitor cell proliferation [mutant phenotype: PMID 21911473]
- Fbxo4 acts causally upstream of or within cellular homeostasis [mutant phenotype: PMID 21911473]
- Fbxo4 acts causally upstream of or within cellular response to ionizing radiation [direct assay: PMID 21911473]
- Fbxo4 has ubiquitin protein ligase activity [direct assay: PMID 21911473]
Other statements:
- Fbxo4 (part of SCF ubiquitin ligase complex) [direct assay: PMID 21911473]